Models on the dualism of G protein signaling in the pheromone response pathway in C
G protein signaling governing cell fate decisions involves opposing Gα subunits in Cryptococcus neoformans. Yen-Ping Hsueh, et al. Mol Biol Cell. 2007 Sep;18(9):3237-3249. PMC1951760, F8

Models on the dualism of G protein signaling in the pheromone response pathway in C. neoformans. Under nutrient limiting conditions, Gpa3 mainly serves to repress Gβγ signaling and prevent induction of pheromone response. On pheromone activation, the expression of Gpa2 is induced and in addition to functioning passively through releasing the Gβγ subunit, the active form of Gpa2 also plays a positive signaling role, contributing to the pheromone response that leads to mating, whereas the activated form of Gpa3 inhibits mating. The RGS proteins Crg1 (in the pheromone activated state) and Crg2 (in the basal and activated states) both function to constrain Gpa2 and Gpa3 signaling by stimulating GTPase activity.
